Sco-GEM: Cell Envelope Biosynthesis
Organism: Streptomyces coelicolor A3(2)
98 reactions and 50 genes.
The model file names no subsystems; reactions are grouped by the subsystem or pathway that their identifiers have in BiGG, VMH, KEGG or MetaCyc, so a group may be only a fragment of its pathway.

- Acetoacetyl-ACP + H+ + Nicotinamide adenine dinucleotide phosphate - reduced ⇌ (3R)-3-Hydroxybutanoyl-[acyl-carrier protein] + Nicotinamide adenine dinucleotide phosphate in the cytoplasm. 3-oxoacyl-[acyl-carrier-protein] reductase (n-C4:0) (EC 1.1.1.100), encoded by fabG [SCO0330] or fabG [SCO1345] or SCO1346 or SCO1815 or SCI8.16 [SCO1831] or SCO3502 or fabG [SCO4501] or SCD31.06 [SCO4681] or SCO6264 or SCO7266.
- (3R)-3-Hydroxybutanoyl-[acyl-carrier protein] → But-2-enoyl-[acyl-carrier protein] + H2O in the cytoplasm. 3-hydroxyacyl-[acyl-carrier-protein] dehydratase (n-C4:0) (EC 4.2.1.59), no gene assigned.
- But-2-enoyl-[acyl-carrier protein] + H+ + Nicotinamide adenine dinucleotide - reduced → Butyryl-ACP (n-C4:0ACP) + Nicotinamide adenine dinucleotide in the cytoplasm. enoyl-[acyl-carrier-protein] reductase (NADH) (n-C4:0) (EC 1.3.1.9), encoded by SCO1814.
- Butyryl-ACP (n-C4:0ACP) + H+ + Malonyl-[acyl-carrier protein] → 3-Oxohexanoyl-[acyl-carrier protein] + acyl carrier protein + CO2 in the cytoplasm. 3-oxoacyl-[acyl-carrier-protein] synthase (n-C6:0) (EC 2.3.1.179), encoded by SCO0548 or SCO2390 or SCO1266 or SCO3248.
- 3-Oxohexanoyl-[acyl-carrier protein] + H+ + Nicotinamide adenine dinucleotide phosphate - reduced ⇌ (R)-3-Hydroxyhexanoyl-[acyl-carrier protein] + Nicotinamide adenine dinucleotide phosphate in the cytoplasm. 3-oxoacyl-[acyl-carrier-protein] reductase (n-C6:0) (EC 1.1.1.100), encoded by fabG [SCO0330] or fabG [SCO1345] or SCO1346 or SCO1815 or SCI8.16 [SCO1831] or SCO3502 or fabG [SCO4501] or SCD31.06 [SCO4681] or SCO6264 or SCO7266.
- (R)-3-Hydroxyhexanoyl-[acyl-carrier protein] → H2O + trans-Hex-2-enoyl-[acyl-carrier protein] in the cytoplasm. 3-hydroxyacyl-[acyl-carrier-protein] dehydratase (n-C6:0) (EC 4.2.1.59), no gene assigned.
- H+ + Nicotinamide adenine dinucleotide - reduced + trans-Hex-2-enoyl-[acyl-carrier protein] → Hexanoyl-ACP (n-C6:0ACP) + Nicotinamide adenine dinucleotide in the cytoplasm. enoyl-[acyl-carrier-protein] reductase (NADH) (n-C6:0) (EC 1.3.1.9), encoded by SCO1814.
- H+ + Hexanoyl-ACP (n-C6:0ACP) + Malonyl-[acyl-carrier protein] → 3-Oxooctanoyl-[acyl-carrier protein] + acyl carrier protein + CO2 in the cytoplasm. 3-oxoacyl-[acyl-carrier-protein] synthase (n-C8:0) (EC 2.3.1.179), encoded by SCO0548 or SCO2390 or SCO1266 or SCO3248.
- 3-Oxooctanoyl-[acyl-carrier protein] + H+ + Nicotinamide adenine dinucleotide phosphate - reduced ⇌ (R)-3-Hydroxyoctanoyl-[acyl-carrier protein] + Nicotinamide adenine dinucleotide phosphate in the cytoplasm. 3-oxoacyl-[acyl-carrier-protein] reductase (n-C8:0) (EC 1.1.1.100), encoded by fabG [SCO0330] or fabG [SCO1345] or SCO1346 or SCO1815 or SCI8.16 [SCO1831] or SCO3502 or fabG [SCO4501] or SCD31.06 [SCO4681] or SCO6264 or SCO7266.
- (R)-3-Hydroxyoctanoyl-[acyl-carrier protein] → H2O + trans-Oct-2-enoyl-[acyl-carrier protein] in the cytoplasm. 3-hydroxyacyl-[acyl-carrier-protein] dehydratase (n-C8:0) (EC 4.2.1.59), no gene assigned.
- H+ + Nicotinamide adenine dinucleotide - reduced + trans-Oct-2-enoyl-[acyl-carrier protein] → Nicotinamide adenine dinucleotide + Octanoyl-ACP (n-C8:0ACP) in the cytoplasm. enoyl-[acyl-carrier-protein] reductase (NADH) (n-C8:0) (EC 1.3.1.9), encoded by SCO1814.
- H+ + Malonyl-[acyl-carrier protein] + Octanoyl-ACP (n-C8:0ACP) → 3-Oxodecanoyl-[acyl-carrier protein] + acyl carrier protein + CO2 in the cytoplasm. 3-oxoacyl-[acyl-carrier-protein] synthase (n-C10:0) (EC 2.3.1.179), encoded by SCO0548 or SCO2390 or SCO1266 or SCO3248.
- 3-Oxodecanoyl-[acyl-carrier protein] + H+ + Nicotinamide adenine dinucleotide phosphate - reduced ⇌ (R)-3-Hydroxydecanoyl-[acyl-carrier protein] + Nicotinamide adenine dinucleotide phosphate in the cytoplasm. 3-oxoacyl-[acyl-carrier-protein] reductase (n-C10:0) (EC 1.1.1.100), encoded by fabG [SCO0330] or fabG [SCO1345] or SCO1346 or SCO1815 or SCI8.16 [SCO1831] or SCO3502 or fabG [SCO4501] or SCD31.06 [SCO4681] or SCO6264 or SCO7266.
- (R)-3-Hydroxydecanoyl-[acyl-carrier protein] → H2O + trans-Dec-2-enoyl-[acyl-carrier protein] in the cytoplasm. 3-hydroxyacyl-[acyl-carrier-protein] dehydratase (n-C10:0) (EC 4.2.1.59), no gene assigned.
- H+ + Nicotinamide adenine dinucleotide - reduced + trans-Dec-2-enoyl-[acyl-carrier protein] → Decanoyl-[acp] + Nicotinamide adenine dinucleotide in the cytoplasm. enoyl-[acyl-carrier-protein] reductase (NADH) (n-C10:0) (EC 1.3.1.9), encoded by SCO1814.
- Decanoyl-[acp] + H+ + Malonyl-[acyl-carrier protein] → 3-Oxododecanoyl-[acyl-carrier protein] + acyl carrier protein + CO2 in the cytoplasm. 3-oxoacyl-[acyl-carrier-protein] synthase (n-C12:0) (EC 2.3.1.179), encoded by SCO0548 or SCO2390 or SCO1266 or SCO3248.
- 3-Oxododecanoyl-[acyl-carrier protein] + H+ + Nicotinamide adenine dinucleotide phosphate - reduced ⇌ (R)-3-Hydroxydodecanoyl-[acyl-carrier protein] + Nicotinamide adenine dinucleotide phosphate in the cytoplasm. 3-oxoacyl-[acyl-carrier-protein] reductase (n-C12:0) (EC 1.1.1.100), encoded by fabG [SCO0330] or fabG [SCO1345] or SCO1346 or SCO1815 or SCI8.16 [SCO1831] or SCO3502 or fabG [SCO4501] or SCD31.06 [SCO4681] or SCO6264 or SCO7266.
- (R)-3-Hydroxydodecanoyl-[acyl-carrier protein] → H2O + trans-Dodec-2-enoyl-[acyl-carrier protein] in the cytoplasm. 3-hydroxyacyl-[acyl-carrier-protein] dehydratase (n-C12:0) (EC 4.2.1.59), no gene assigned.
- H+ + Nicotinamide adenine dinucleotide - reduced + trans-Dodec-2-enoyl-[acyl-carrier protein] → Dodecanoyl-[acyl-carrier protein] + Nicotinamide adenine dinucleotide in the cytoplasm. enoyl-[acyl-carrier-protein] reductase (NADH) (n-C12:0) (EC 1.3.1.9), encoded by SCO1814.
- Dodecanoyl-[acyl-carrier protein] + H+ + Malonyl-[acyl-carrier protein] → 3-Oxotetradecanoyl-[acyl-carrier protein] + acyl carrier protein + CO2 in the cytoplasm. 3-oxoacyl-[acyl-carrier-protein] synthase (n-C14:0) (EC 2.3.1.179), encoded by SCO0548 or SCO2390 or SCO1266 or SCO3248.
- 3-Oxotetradecanoyl-[acyl-carrier protein] + H+ + Nicotinamide adenine dinucleotide phosphate - reduced ⇌ (R)-3-Hydroxytetradecanoyl-[acyl-carrier protein] + Nicotinamide adenine dinucleotide phosphate in the cytoplasm. 3-oxoacyl-[acyl-carrier-protein] reductase (n-C14:0) (EC 1.1.1.100), encoded by fabG [SCO0330] or fabG [SCO1345] or SCO1346 or SCO1815 or SCI8.16 [SCO1831] or SCO3502 or fabG [SCO4501] or SCD31.06 [SCO4681] or SCO6264 or SCO7266.
- (R)-3-Hydroxytetradecanoyl-[acyl-carrier protein] → H2O + trans-Tetradec-2-enoyl-[acyl-carrier protein] in the cytoplasm. 3-hydroxyacyl-[acyl-carrier-protein] dehydratase (n-C14:0) (EC 4.2.1.59), no gene assigned.
- H+ + Nicotinamide adenine dinucleotide - reduced + trans-Tetradec-2-enoyl-[acyl-carrier protein] → Tetradecanoyl-[acp] + Nicotinamide adenine dinucleotide in the cytoplasm. enoyl-[acyl-carrier-protein] reductase (NADH) (n-C14:0) (EC 1.3.1.9), encoded by SCO1814.
- H+ + Malonyl-[acyl-carrier protein] + Tetradecanoyl-[acp] → 3-Oxohexadecanoyl-[acyl-carrier protein] + acyl carrier protein + CO2 in the cytoplasm. 3-oxoacyl-[acyl-carrier-protein] synthase (n-C16:0) (EC 2.3.1.179), encoded by SCO0548 or SCO2390 or SCO1266 or SCO3248.
- 3-Oxohexadecanoyl-[acyl-carrier protein] + H+ + Nicotinamide adenine dinucleotide phosphate - reduced ⇌ R-3-hydroxypalmitoyl-[acyl-carrier protein] + Nicotinamide adenine dinucleotide phosphate in the cytoplasm. 3-oxoacyl-[acyl-carrier-protein] reductase (n-C16:0) (EC 1.1.1.100), encoded by fabG [SCO0330] or fabG [SCO1345] or SCO1346 or SCO1815 or SCI8.16 [SCO1831] or SCO3502 or fabG [SCO4501] or SCD31.06 [SCO4681] or SCO6264 or SCO7266.
- R-3-hydroxypalmitoyl-[acyl-carrier protein] → H2O + trans-Hexadec-2-enoyl-[acyl-carrier protein] in the cytoplasm. 3-hydroxyacyl-[acyl-carrier-protein] dehydratase (n-C16:0) (EC 4.2.1.59), no gene assigned.
- H+ + Nicotinamide adenine dinucleotide - reduced + trans-Hexadec-2-enoyl-[acyl-carrier protein] → Nicotinamide adenine dinucleotide + Hexadecanoyl-[acp] in the cytoplasm. enoyl-[acyl-carrier-protein] reductase (NADH) (n-C16:0) (EC 1.3.1.9), encoded by SCO1814.
- H+ + Malonyl-[acyl-carrier protein] + Hexadecanoyl-[acp] → 3-Oxooctadecanoyl-[acyl-carrier protein] + acyl carrier protein + CO2 in the cytoplasm. 3-oxoacyl-[acyl-carrier-protein] synthase (n-C18:0) (EC 2.3.1.179), encoded by SCO0548 or SCO2390 or SCO1266 or SCO3248.
- 3-Oxooctadecanoyl-[acyl-carrier protein] + H+ + Nicotinamide adenine dinucleotide phosphate - reduced ⇌ (R)-3-Hydroxyoctadecanoyl-[acyl-carrier protein] + Nicotinamide adenine dinucleotide phosphate in the cytoplasm. 3-oxoacyl-[acyl-carrier-protein] reductase (n-C18:0) (EC 1.1.1.100), encoded by fabG [SCO0330] or fabG [SCO1345] or SCO1346 or SCO1815 or SCI8.16 [SCO1831] or SCO3502 or fabG [SCO4501] or SCD31.06 [SCO4681] or SCO6264 or SCO7266.
- (R)-3-Hydroxyoctadecanoyl-[acyl-carrier protein] → H2O + trans-octadec-2-enoyl-[acyl-carrier protein] in the cytoplasm. 3-hydroxyacyl-[acyl-carrier-protein] dehydratase (n-C18:0) (EC 4.2.1.61), no gene assigned.
- H+ + Nicotinamide adenine dinucleotide - reduced + trans-octadec-2-enoyl-[acyl-carrier protein] → Nicotinamide adenine dinucleotide + Octadecanoyl-ACP (n-C18:0ACP) in the cytoplasm. enoyl-[acyl-carrier-protein] reductase (NADH) (n-C18:0) (EC 1.3.1.9), encoded by SCO1814.
- H+ + Nicotinamide adenine dinucleotide phosphate - reduced + trans-octadec-2-enoyl-[acyl-carrier protein] → Nicotinamide adenine dinucleotide phosphate + Octadecanoyl-ACP (n-C18:0ACP) in the cytoplasm. enoyl-[acyl-carrier-protein] reductase (NADPH) (n-C18:0) (EC 1.3.1.10), encoded by SCO1814.
- H+ + Nicotinamide adenine dinucleotide phosphate - reduced + trans-Hexadec-2-enoyl-[acyl-carrier protein] → Nicotinamide adenine dinucleotide phosphate + Hexadecanoyl-[acp] in the cytoplasm. enoyl-[acyl-carrier-protein] reductase (NADPH) (n-C16:0) (EC 1.3.1.10), encoded by SCO1814.
- H+ + Nicotinamide adenine dinucleotide phosphate - reduced + trans-Tetradec-2-enoyl-[acyl-carrier protein] → Tetradecanoyl-[acp] + Nicotinamide adenine dinucleotide phosphate in the cytoplasm. enoyl-[acyl-carrier-protein] reductase (NADPH) (n-C14:0) (EC 1.3.1.10), encoded by SCO1814.
- H+ + Nicotinamide adenine dinucleotide phosphate - reduced + trans-Dodec-2-enoyl-[acyl-carrier protein] → Dodecanoyl-[acyl-carrier protein] + Nicotinamide adenine dinucleotide phosphate in the cytoplasm. enoyl-[acyl-carrier-protein] reductase (NADPH) (n-C12:0) (EC 1.3.1.10), encoded by SCO1814.
- H+ + Nicotinamide adenine dinucleotide phosphate - reduced + trans-Dec-2-enoyl-[acyl-carrier protein] → Decanoyl-[acp] + Nicotinamide adenine dinucleotide phosphate in the cytoplasm. enoyl-[acyl-carrier-protein] reductase (NADPH) (n-C10:0) (EC 1.3.1.10), encoded by SCO1814.
- trans-Dec-2-enoyl-[acyl-carrier protein] ⇌ cis-dec-3-enoyl-[acyl-carrier protein] (n-C10:1) in the cytoplasm. trans-2-decenoyl-ACP isomerase, no gene assigned.
- cis-dec-3-enoyl-[acyl-carrier protein] (n-C10:1) + H+ + Malonyl-[acyl-carrier protein] → 3-oxo-cis-dodec-5-enoyl-[acyl-carrier protein] + acyl carrier protein + CO2 in the cytoplasm. 3-oxoacyl-[acyl-carrier-protein] synthase (n-C12:1) (EC 2.3.1.179), encoded by SCO0548 or SCO2390 or SCO1266 or SCO3248.
- 3-oxo-cis-dodec-5-enoyl-[acyl-carrier protein] + H+ + Nicotinamide adenine dinucleotide phosphate - reduced ⇌ (R)-3-hydroxy-cis-dodec-5-enoyl-[acyl-carrier protein] + Nicotinamide adenine dinucleotide phosphate in the cytoplasm. 3-oxoacyl-[acyl-carrier-protein] reductase (n-C12:1) (EC 1.1.1.100), encoded by fabG [SCO0330] or fabG [SCO1345] or SCO1346 or SCO1815 or SCI8.16 [SCO1831] or SCO3502 or fabG [SCO4501] or SCD31.06 [SCO4681] or SCO6264 or SCO7266.
- (R)-3-hydroxy-cis-dodec-5-enoyl-[acyl-carrier protein] → H2O + trans-3-cis-5-dodecenoyl-[acyl-carrier protein] in the cytoplasm. 3-hydroxyacyl-[acyl-carrier-protein] dehydratase (n-C12:1) (EC 4.2.1.58), no gene assigned.
- H+ + Nicotinamide adenine dinucleotide - reduced + trans-3-cis-5-dodecenoyl-[acyl-carrier protein] → cis-dodec-5-enoyl-[acyl-carrier protein] (n-C12:1) + Nicotinamide adenine dinucleotide in the cytoplasm. enoyl-[acyl-carrier-protein] reductase (NADH) (n-C12:1) (EC 1.3.1.9), encoded by SCO1814.
- cis-dodec-5-enoyl-[acyl-carrier protein] (n-C12:1) + H+ + Malonyl-[acyl-carrier protein] → 3-oxo-cis-myristol-7-eoyl-[acyl-carrier protein] + acyl carrier protein + CO2 in the cytoplasm. 3-oxoacyl-[acyl-carrier-protein] synthase (n-C14:1) (EC 2.3.1.179), encoded by SCO0548 or SCO2390 or SCO1266 or SCO3248.
- 3-oxo-cis-myristol-7-eoyl-[acyl-carrier protein] + H+ + Nicotinamide adenine dinucleotide phosphate - reduced ⇌ (R)-3-hydroxy-cis-myristol-7-eoyl-[acyl-carrier protein] + Nicotinamide adenine dinucleotide phosphate in the cytoplasm. 3-oxoacyl-[acyl-carrier-protein] reductase (n-C14:1) (EC 1.1.1.100), encoded by fabG [SCO0330] or fabG [SCO1345] or SCO1346 or SCO1815 or SCI8.16 [SCO1831] or SCO3502 or fabG [SCO4501] or SCD31.06 [SCO4681] or SCO6264 or SCO7266.
- (R)-3-hydroxy-cis-myristol-7-eoyl-[acyl-carrier protein] → H2O + trans-3-cis-7-myristoleoyl-[acyl-carrier protein] in the cytoplasm. 3-hydroxyacyl-[acyl-carrier-protein] dehydratase (n-C14:1) (EC 4.2.1.58), no gene assigned.
- H+ + Nicotinamide adenine dinucleotide - reduced + trans-3-cis-7-myristoleoyl-[acyl-carrier protein] → Nicotinamide adenine dinucleotide + cis-tetradec-7-enoyl-[acyl-carrier protein] (n-C14:1) in the cytoplasm. enoyl-[acyl-carrier-protein] reductase (NADH) (n-C14:1) (EC 1.3.1.9), encoded by SCO1814.
- H+ + Malonyl-[acyl-carrier protein] + cis-tetradec-7-enoyl-[acyl-carrier protein] (n-C14:1) → 3-oxo-cis-palm-9-eoyl-[acyl-carrier protein] + acyl carrier protein + CO2 in the cytoplasm. 3-oxoacyl-[acyl-carrier-protein] synthase (n-C16:1) (EC 2.3.1.179), encoded by SCO0548 or SCO2390 or SCO1266 or SCO3248.
- 3-oxo-cis-palm-9-eoyl-[acyl-carrier protein] + H+ + Nicotinamide adenine dinucleotide phosphate - reduced ⇌ (R)-3-hydroxy-cis-palm-9-eoyl-[acyl-carrier protein] + Nicotinamide adenine dinucleotide phosphate in the cytoplasm. 3-oxoacyl-[acyl-carrier-protein] reductase (n-C16:1) (EC 1.1.1.100), encoded by fabG [SCO0330] or fabG [SCO1345] or SCO1346 or SCO1815 or SCI8.16 [SCO1831] or SCO3502 or fabG [SCO4501] or SCD31.06 [SCO4681] or SCO6264 or SCO7266.
- (R)-3-hydroxy-cis-palm-9-eoyl-[acyl-carrier protein] → H2O + trans-3-cis-9-palmitoleoyl-[acyl-carrier protein] in the cytoplasm. 3-hydroxyacyl-[acyl-carrier-protein] dehydratase (n-C16:1) (EC 4.2.1.58), no gene assigned.
- H+ + Nicotinamide adenine dinucleotide - reduced + trans-3-cis-9-palmitoleoyl-[acyl-carrier protein] → cis-hexadec-9-enoyl-[acyl-carrier protein] (n-C16:1) + Nicotinamide adenine dinucleotide in the cytoplasm. enoyl-[acyl-carrier-protein] reductase (NADH) (n-C16:1) (EC 1.3.1.9), encoded by SCO1814.
- H+ + cis-hexadec-9-enoyl-[acyl-carrier protein] (n-C16:1) + Malonyl-[acyl-carrier protein] → 3-oxo-cis-vacc-11-enoyl-[acyl-carrier protein] + acyl carrier protein + CO2 in the cytoplasm. 3-oxoacyl-[acyl-carrier-protein] synthase (n-C18:1) (EC 2.3.1.179), encoded by SCO0548 or SCO2390 or SCO1266 or SCO3248.
- 3-oxo-cis-vacc-11-enoyl-[acyl-carrier protein] + H+ + Nicotinamide adenine dinucleotide phosphate - reduced ⇌ (R)-3-hydroxy-cis-vacc-11-enoyl-[acyl-carrier protein] + Nicotinamide adenine dinucleotide phosphate in the cytoplasm. 3-oxoacyl-[acyl-carrier-protein] reductase (n-C18:1) (EC 1.1.1.100), encoded by fabG [SCO0330] or fabG [SCO1345] or SCO1346 or SCO1815 or SCI8.16 [SCO1831] or SCO3502 or fabG [SCO4501] or SCD31.06 [SCO4681] or SCO6264 or SCO7266.
- (R)-3-hydroxy-cis-vacc-11-enoyl-[acyl-carrier protein] → H2O + trans-3-cis-11-vacceoyl-[acyl-carrier protein] in the cytoplasm. 3-hydroxyacyl-[acyl-carrier-protein] dehydratase (n-C18:1) (EC 4.2.1.58), no gene assigned.
- H+ + Nicotinamide adenine dinucleotide - reduced + trans-3-cis-11-vacceoyl-[acyl-carrier protein] → Nicotinamide adenine dinucleotide + cis-octadec-11-enoyl-[acyl-carrier protein] (n-C18:1) in the cytoplasm. enoyl-[acyl-carrier-protein] reductase (NADH) (n-C18:1) (EC 1.3.1.9), encoded by SCO1814.
- H+ + Nicotinamide adenine dinucleotide phosphate - reduced + trans-3-cis-11-vacceoyl-[acyl-carrier protein] → Nicotinamide adenine dinucleotide phosphate + cis-octadec-11-enoyl-[acyl-carrier protein] (n-C18:1) in the cytoplasm. enoyl-[acyl-carrier-protein] reductase (NADPH) (n-C18:1) (EC 1.3.1.10), encoded by SCO1814.
- H+ + Nicotinamide adenine dinucleotide phosphate - reduced + trans-3-cis-9-palmitoleoyl-[acyl-carrier protein] → cis-hexadec-9-enoyl-[acyl-carrier protein] (n-C16:1) + Nicotinamide adenine dinucleotide phosphate in the cytoplasm. enoyl-[acyl-carrier-protein] reductase (NADPH) (n-C16:1) (EC 1.3.1.10), encoded by SCO1814.
- H+ + Nicotinamide adenine dinucleotide phosphate - reduced + trans-3-cis-7-myristoleoyl-[acyl-carrier protein] → Nicotinamide adenine dinucleotide phosphate + cis-tetradec-7-enoyl-[acyl-carrier protein] (n-C14:1) in the cytoplasm. enoyl-[acyl-carrier-protein] reductase (NADPH) (n-C14:1) (EC 1.3.1.10), encoded by SCO1814.
- H+ + Nicotinamide adenine dinucleotide phosphate - reduced + trans-3-cis-5-dodecenoyl-[acyl-carrier protein] → cis-dodec-5-enoyl-[acyl-carrier protein] (n-C12:1) + Nicotinamide adenine dinucleotide phosphate in the cytoplasm. enoyl-[acyl-carrier-protein] reductase (NADPH) (n-C12:1) (EC 1.3.1.10), encoded by SCO1814.
- H+ + Nicotinamide adenine dinucleotide phosphate - reduced + trans-Oct-2-enoyl-[acyl-carrier protein] → Nicotinamide adenine dinucleotide phosphate + Octanoyl-ACP (n-C8:0ACP) in the cytoplasm. enoyl-[acyl-carrier-protein] reductase (NADPH) (n-C8:0) (EC 1.3.1.10), encoded by SCO1814.
- H+ + Nicotinamide adenine dinucleotide phosphate - reduced + trans-Hex-2-enoyl-[acyl-carrier protein] → Hexanoyl-ACP (n-C6:0ACP) + Nicotinamide adenine dinucleotide phosphate in the cytoplasm. enoyl-[acyl-carrier-protein] reductase (NADPH) (n-C6:0) (EC 1.3.1.10), encoded by SCO1814.
- But-2-enoyl-[acyl-carrier protein] + H+ + Nicotinamide adenine dinucleotide phosphate - reduced → Butyryl-ACP (n-C4:0ACP) + Nicotinamide adenine dinucleotide phosphate in the cytoplasm. enoyl-[acyl-carrier-protein] reductase (NADPH) (n-C4:0) (EC 1.3.1.10), encoded by SCO1814.
- 2 D-Alanine + ATP → ADP + D-Alanyl-D-alanine + H+ + Phosphate in the cytoplasm. D-alanine-D-alanine ligase (EC 6.3.2.4), encoded by ddl [SCO5560].
- D-Alanyl-D-alanine + ATP + UDP-N-acetylmuramoyl-L-alanyl-D-gamma-glutamyl-meso-2,6-diaminopimelate → ADP + H+ + Phosphate + UDP-N-acetylmuramoyl-L-alanyl-D-glutamyl-meso-2,6-diaminopimeloyl-D-alanyl-D-alanine in the cytoplasm. UDP-N-acetylmuramoyl-L-alanyl-D-glutamyl-meso-2,6-diaminopimeloyl-D-alanyl-D-alanine synthetase (EC 6.3.2.10), encoded by SCO2088.
- Undecaprenyl phosphate + UDP-N-acetylmuramoyl-L-alanyl-D-glutamyl-meso-2,6-diaminopimeloyl-D-alanyl-D-alanine ⇌ Undecaprenyl-diphospho-N-acetylmuramoyl-L-alanyl-D-glutamyl-meso-2,6-diaminopimeloyl-D-alanyl-D-alanine + UMP in the cytoplasm. phospho-N-acetylmuramoyl-pentapeptide-transferase (meso-2,6-diaminopimelate) (EC 2.7.8.13), encoded by mraY [SCO2087].
- UDP-N-acetyl-D-glucosamine + Undecaprenyl-diphospho-N-acetylmuramoyl-L-alanyl-D-glutamyl-meso-2,6-diaminopimeloyl-D-alanyl-D-alanine ⇌ H+ + Undecaprenyl-diphospho-N-acetylmuramoyl-(N-acetylglucosamine)-L-ala-D-glu-meso-2,6-diaminopimeloyl-D-ala-D-ala + UDP in the cytoplasm. UDP-N-acetylglucosamine-N-acetylmuramyl-(pentapeptide)pyrophosphoryl-undecaprenol N-acetylglucosamine transferase (EC 2.4.1.227), encoded by murG [SCO2084].
- Ethanolamine → Acetaldehyde + Ammonium in the cytoplasm. Ethanolamine ammonia-lyase (EC 4.3.1.7), no gene assigned.
- Decanoyl-CoA (n-C10:0CoA) + H2O → Coenzyme A + Decanoate (n-C10:0) + H+ in the cytoplasm. fatty-acid-CoA thioesterase (decanoate) (EC 3.1.2.2), encoded by SCG8A.07 [SCO1153] or SCO2773.
- Dodecanoyl-CoA (n-C12:0CoA) + H2O → Coenzyme A + Dodecanoate (n-C12:0) + H+ in the cytoplasm. fatty-acid-CoA thioesterase (dodecanoate) (EC 3.1.2.2), encoded by SCG8A.07 [SCO1153] or SCO2773.
- H2O + Tetradecanoyl-CoA (n-C14:0CoA) → Coenzyme A + H+ + tetradecanoate (n-C14:0) in the cytoplasm. fatty-acid-CoA thioesterase (tetradecanoate) (EC 3.1.2.2), encoded by SCG8A.07 [SCO1153] or SCO2773.
- H2O + Tetradecenoyl-CoA (n-C14:1CoA) → Coenzyme A + H+ + tetradecenoate (n-C14:1) in the cytoplasm. fatty-acid-CoA thioesterase (tetradecenoate), encoded by SCG8A.07 [SCO1153] or SCO2773.
- H2O + Palmitoyl-CoA (n-C16:0CoA) → Coenzyme A + H+ + Hexadecanoate (n-C16:0) in the cytoplasm. fatty-acid-CoA thioesterase (hexadecanoate) (EC 3.1.2.22), encoded by SCG8A.07 [SCO1153] or SCO2773.
- H2O + Hexadecenoyl-CoA (n-C16:1CoA) → Coenzyme A + H+ + Hexadecenoate (n-C16:1) in the cytoplasm. fatty-acid-CoA thioesterase (hexadecenoate), encoded by SCG8A.07 [SCO1153] or SCO2773.
- H2O + Stearoyl-CoA (n-C18:0CoA) → Coenzyme A + H+ + octadecanoate (n-C18:0) in the cytoplasm. fatty-acid-CoA thioesterase (octadecanoate) (EC 4.2.1.58), encoded by SCG8A.07 [SCO1153] or SCO2773.
- H2O + Octadecenoyl-CoA (n-C18:1CoA) → Coenzyme A + H+ + octadecenoate (n-C18:1) in the cytoplasm. fatty-acid-CoA thioesterase (octadecenoate), encoded by SCG8A.07 [SCO1153] or SCO2773.
- H2O + Hexanoyl-CoA (n-C6:0CoA) → Coenzyme A + H+ + Hexanoate (n-C6:0) in the cytoplasm. fatty-acid-CoA thioesterase (hexanoate), encoded by SCG8A.07 [SCO1153] or SCO2773.
- H2O + Octanoyl-CoA (n-C8:0CoA) → Coenzyme A + H+ + octanoate (n-C8:0) in the cytoplasm. fatty-acid-CoA thioesterase (octanoate), encoded by SCG8A.07 [SCO1153] or SCO2773.
- Acetyl-CoA + D-Glucosamine 1-phosphate ⇌ N-Acetyl-D-glucosamine 1-phosphate + Coenzyme A + H+ in the cytoplasm. glucosamine-1-phosphate N-acetyltransferase (EC 2.3.1.157), encoded by glmU [SCO3122].
- N-Acetyl-D-glucosamine 1-phosphate + H+ + UTP ⇌ Diphosphate + UDP-N-acetyl-D-glucosamine in the cytoplasm. UDP-N-acetylglucosamine diphosphorylase (EC 2.7.7.23), encoded by glmU [SCO3122].
- UDP-N-acetyl-D-glucosamine ⇌ UDP-N-acetyl-D-mannosamine in the cytoplasm. UDP-N-acetylglucosamine 2-epimerase (EC 5.1.3.14), no gene assigned.
- H2O + 2 Nicotinamide adenine dinucleotide + UDP-N-acetyl-D-mannosamine ⇌ 3 H+ + 2 Nicotinamide adenine dinucleotide - reduced + UDP-N-acetyl-D-mannosaminouronate in the cytoplasm. UDP-N-acetyl-D-mannosamine oxidoreductase (EC 1.1.1.336), encoded by SCD63.05c [SCO4773] or SCK7.23 [SCO5050].
- Phosphoenolpyruvate + UDP-N-acetyl-D-glucosamine ⇌ Phosphate + UDP-N-acetyl-3-O-(1-carboxyvinyl)-D-glucosamine in the cytoplasm. UDP-N-acetylglucosamine 1-carboxyvinyltransferase (EC 2.5.1.7), encoded by SCO2949 or SCO5998.
- H+ + Nicotinamide adenine dinucleotide phosphate - reduced + UDP-N-acetyl-3-O-(1-carboxyvinyl)-D-glucosamine → Nicotinamide adenine dinucleotide phosphate + UDP-N-acetylmuramate in the cytoplasm. UDP-N-acetylenolpyruvoylglucosamine reductase (EC 1.3.1.98), encoded by murB [SCO4643].
- L-Alanine + ATP + UDP-N-acetylmuramate → ADP + H+ + Phosphate + UDP-N-acetylmuramoyl-L-alanine in the cytoplasm. UDP-N-acetylmuramoyl-L-alanine synthetase (EC 6.3.2.8), encoded by SCO6060.
- ATP + D-Glutamate + UDP-N-acetylmuramoyl-L-alanine → ADP + H+ + Phosphate + UDP-N-acetylmuramoyl-L-alanyl-D-glutamate in the cytoplasm. UDP-N-acetylmuramoyl-L-alanyl-D-glutamate synthetase (EC 6.3.2.9), encoded by murD [SCO2086].
- meso-2,6-Diaminoheptanedioate + ATP + UDP-N-acetylmuramoyl-L-alanyl-D-glutamate → ADP + H+ + Phosphate + UDP-N-acetylmuramoyl-L-alanyl-D-gamma-glutamyl-meso-2,6-diaminopimelate in the cytoplasm. UDP-N-acetylmuramoyl-L-alanyl-D-glutamyl-meso-2,6-diaminopimelate synthetase (EC 6.3.2.13), encoded by murE [SCO2089].
- CTP + D-Glucose 1-phosphate + H+ ⇌ CDP-glucose + Diphosphate in the cytoplasm. glucose-1-phosphate cytidylyltransferase (EC 2.7.7.33), encoded by SCF62.19 [SCO0393].
- dTTP + D-Glucose 1-phosphate + H+ ⇌ dTDPglucose + Diphosphate in the cytoplasm. glucose-1-phosphate cytidylyltransferase (EC 2.7.7.24), encoded by SCF62.19 [SCO0393].
- dTDPglucose → dTDP-4-dehydro-6-deoxy-D-glucose + H2O in the cytoplasm. dTDPglucose 4,6-dehydratase (EC 4.2.1.46), encoded by SCF81.08c [SCO0749] or SC6C5.15 [SCO6179].
- dTDP-4-dehydro-6-deoxy-D-glucose ⇌ dTDP-4-dehydro-6-deoxy-L-mannose in the cytoplasm. dTDP-4-dehydrorhamnose 3,5-epimerase (EC 5.1.3.13), encoded by SCF62.26 [SCO0400].
- dTDP-4-dehydro-6-deoxy-L-mannose + H+ + Nicotinamide adenine dinucleotide phosphate - reduced ⇌ dTDP-L-rhamnose + Nicotinamide adenine dinucleotide phosphate in the cytoplasm. dTDP-4-dehydrorhamnose reductase (EC 1.1.1.133), encoded by SC8A11.22 [SCO7194].
- D-Glucose 1-phosphate + H+ + UTP ⇌ Diphosphate + UDPglucose in the cytoplasm. UTP-glucose-1-phosphate uridylyltransferase (irreversible) (EC 2.7.7.9), encoded by gtaB [SCO3182].
- H2O + 2 Nicotinamide adenine dinucleotide + UDPglucose ⇌ 3 H+ + 2 Nicotinamide adenine dinucleotide - reduced + UDP-D-glucuronate in the cytoplasm. UDPglucose 6-dehydrogenase (EC 1.1.1.22), encoded by SCBAC19G2.07 [SCO3052] or G_SCO0382 [SCO0382].
- GDP-D-mannose + H2O → GMP + 2 H+ + D-Mannose 1-phosphate in the cytoplasm. GDP-mannose phyrophosphatase (EC 3.6.1.21), encoded by SCF85.08c [SCO0280].
- D-Fructose 6-phosphate + L-Glutamine → D-Glucosamine 6-phosphate + L-Glutamate in the cytoplasm. glutamine-fructose-6-phosphate transaminase (EC 2.6.1.16), encoded by SCO2789 or SCO4740.
- D-Glucosamine 1-phosphate ⇌ D-Glucosamine 6-phosphate in the cytoplasm. phosphoglucosamine mutase (EC 5.4.2.10), encoded by glmM [SCO4736].
- D-Glutamate ⇌ L-Glutamate in the cytoplasm. glutamate racemase (EC 5.1.1.3), encoded by 2SCG2.32c [SCO1018].
- GDP-D-mannose → GDP-4-dehydro-6-deoxy-D-mannose + H2O in the cytoplasm. GDP-mannose 4,6-dehydratase (EC 4.2.1.47), encoded by SCO3137.
- H2O + 1D-myo-Inositol 1-phosphate → myo-Inositol + Phosphate in the cytoplasm. myo-inositol 1-phosphatase (EC 3.1.3.25), encoded by SCO0479 or SCO5860.
- H2O + Undecaprenyl diphosphate → H+ + Phosphate + Undecaprenyl phosphate in the cytoplasm. undecaprenyl-diphosphatase (EC 3.6.1.27), encoded by SCO1047 or uppP [SCO1326] or SCO4133 or SCO6355 or SCO6356 or SCO6511 or uppP [SCO7047].